Organism: Neisseria meningitidis serogroup A / serotype 4A (strain DSM 15465 / Z2491)

Member: Phosphomethylpyrimidine synthase, gene thiC (NMA0397), UniProt Q9JWF3, EC 4.1.99.17
  5-amino-1-(5-phospho-beta-D-ribosyl)imidazole + S-adenosyl-L-methionine = 4-amino-2-methyl-5-(phosphooxymethyl)pyrimidine + CO + 5'-deoxyadenosine + formate + L-methionine + 3 H(+) [RHEA:24840]
  Cofactors: [4Fe-4S] cluster
  Evidence for the pathway: by sequence model
Member: Thiazole synthase, gene thiG (NMA0361), UniProt Q9JWI4, EC 2.8.1.10
  [ThiS sulfur-carrier protein]-C-terminal-Gly-aminoethanethioate + 2-iminoacetate + 1-deoxy-D-xylulose 5-phosphate = [ThiS sulfur-carrier protein]-C-terminal Gly-Gly + 2-[(2R,5Z)-2-carboxy-4-methylthiazol-5(2H)-ylidene]ethyl phosphate + 2 H2O + H(+) [RHEA:26297]
  Location: Cytoplasm
  Evidence for the pathway: by sequence model

Sub-pathway: thiamine phosphate from 4-amino-2-methyl-5-diphosphomethylpyrimidine and 4-methyl-5-(2-phosphoethyl)-thiazole
Step 1 of 1: Thiamine-phosphate synthase, gene thiE (NMA0363), UniProt Q9JWI2, EC 2.5.1.3
  2-[(2R,5Z)-2-carboxy-4-methylthiazol-5(2H)-ylidene]ethyl phosphate + 4-amino-2-methyl-5-(diphosphooxymethyl)pyrimidine + 2 H(+) = thiamine phosphate + CO2 + diphosphate [RHEA:47844]
  2-(2-carboxy-4-methylthiazol-5-yl)ethyl phosphate + 4-amino-2-methyl-5-(diphosphooxymethyl)pyrimidine + 2 H(+) = thiamine phosphate + CO2 + diphosphate [RHEA:47848]
  4-methyl-5-(2-phosphooxyethyl)-thiazole + 4-amino-2-methyl-5-(diphosphooxymethyl)pyrimidine + H(+) = thiamine phosphate + diphosphate [RHEA:22328]
  Cofactors: Mg(2+)
  Evidence for the pathway: by sequence model

Pathway: thiamine diphosphate biosynthesis (cofactor biosynthesis) in Neisseria meningitidis serogroup A / serotype 4A (strain DSM 15465 / Z2491).
